Organism: Escherichia coli O9:H4 (strain HS)

Sub-pathway: 2-hydroxy-3-oxobutyl phosphate from D-ribulose 5-phosphate
Step 1 of 1: 3,4-dihydroxy-2-butanone 4-phosphate synthase, gene ribB (EcHS_A3219), UniProt A8A4J8, EC 4.1.99.12
  D-ribulose 5-phosphate = (2S)-2-hydroxy-3-oxobutyl phosphate + formate + H(+) [RHEA:18457]
  Cofactors: Mg(2+), Mn(2+)
  Evidence for the pathway: by sequence model

Sub-pathway: 5-amino-6-(D-ribitylamino)uracil from GTP
Step 1 of 4: GTP cyclohydrolase-2, gene ribA (EcHS_A1388), UniProt A7ZZL5, EC 3.5.4.25
  GTP + 4 H2O = 2,5-diamino-6-hydroxy-4-(5-phosphoribosylamino)-pyrimidine + formate + 2 phosphate + 3 H(+) [RHEA:23704]
  Cofactors: Zn(2+)
  Function: Catalyzes the conversion of GTP to 2,5-diamino-6-ribosylamino-4(3H)-pyrimidinone 5'-phosphate (DARP), formate and pyrophosphate.
  Evidence for the pathway: by sequence model

Sub-pathway: riboflavin from 2-hydroxy-3-oxobutyl phosphate and 5-amino-6-(D-ribitylamino)uracil
Step 1 of 2: 6,7-dimethyl-8-ribityllumazine synthase, gene ribH (EcHS_A0486), UniProt A7ZX67, EC 2.5.1.78
  (2S)-2-hydroxy-3-oxobutyl phosphate + 5-amino-6-(D-ribitylamino)uracil = 6,7-dimethyl-8-(1-D-ribityl)lumazine + phosphate + 2 H2O + H(+) [RHEA:26152]
  Function: Catalyzes the formation of 6,7-dimethyl-8-ribityllumazine by condensation of 5-amino-6-(D-ribitylamino)uracil with 3,4-dihydroxy-2-butanone 4-phosphate. This is the penultimate step in the biosynthesis of riboflavin.
  Evidence for the pathway: by sequence model

Pathway: riboflavin biosynthesis (cofactor biosynthesis) in Escherichia coli O9:H4 (strain HS).
